polyether sulfone
Homo sapiens, Comparative Toxicogenomics Database, MeSH C022840

Effects on cell and tissue processes:
- polyether sulfone metabolite results in increased positive regulation of intracellular estrogen receptor signaling pathway, in MCF-7 Cells (PMID 25371027)
